SynGO synapse annotation of Plppr4
Organism: Mus musculus
Type: Gene Ontology causal activity model
Rationale: PRG-1 (gene PLPPR4) and PP2A interaction induces Integrin beta-1 activation, regulates spine density, and enhances LTP. Blockage of interaction of PRG-1 and PP2A attenuates integrin beta-1 activation (A-C). Activation of PP2A complements PRG-1 deficiency (E-K). The signaling pathway influences LTP in hippocampal CA1 synapses.. Experimental description: "Since we further confirmed the alteration of active ITGB1 using another independent method, i.e., hippocampal synaptic junction fractions of PRG-1-deficient mice". p. 278 20/11/2017 Pim - Overexpressed protein is of mouse species: "Mouse PRG-1 and human ITGB1 cDNAs were amplified by..."
Gene products: Plppr4

Annotated activities:
1. activity of Plppr4 [PMID 27453502]
   part of: regulation of postsynapse organization (occurs in Schaffer collateral - CA1 synapse) [PMID 27453502]
2. activity of Plppr4 [PMID 27453502]
   part of: regulation of postsynapse organization (occurs in glutamatergic synapse (part of hippocampal formation)) [PMID 27453502]